An enzyme

The enzyme described above: Transferred to 1.8.1.8
EC 1.6.4.4
Class: Oxidoreductases > Acting on NADH or NADPH > With a disulfide as acceptor (deleted sub-subclass)

## Comment
* Transferred entry: protein-disulfide reductase [NAD(P)H]. Now EC 1.8.1.8, protein-disulfide reductase

## History
* EC 1.6.4.4 created 1965, deleted 2002
